Organism: Blochmanniella floridana

Sub-pathway: 5-phospho-alpha-D-ribose 1-diphosphate from D-ribose 5-phosphate (route I)
Step 1 of 1: Ribose-phosphate pyrophosphokinase, gene prs (Bfl346), UniProt Q7VR76, EC 2.7.6.1
  D-ribose 5-phosphate + ATP = 5-phospho-alpha-D-ribose 1-diphosphate + AMP + H(+) [RHEA:15609]
  Cofactors: Mg(2+)
  Location: Cytoplasm
  Function: Involved in the biosynthesis of the central metabolite phospho-alpha-D-ribosyl-1-pyrophosphate (PRPP) via the transfer of pyrophosphoryl group from ATP to 1-hydroxyl of ribose-5-phosphate (Rib-5-P).
  Evidence for the pathway: by sequence model

Pathway: 5-phospho-alpha-D-ribose 1-diphosphate biosynthesis (metabolic intermediate biosynthesis) in Blochmanniella floridana.
